18 Carbon Fatty Acid Chain (cpd29963) in ModelSEED biochemistry

Formed in:
- 8 ATP [outside] + 16 NADPH [outside] + 9 Acetyl-CoA [outside] + 16 H+ [outside] <=> 7 H2O [inside] + 16 NADP [outside] + 8 ADP [inside] + 8 Phosphate [outside] + 9 CoA [outside] + 18 Carbon Fatty Acid Chain [outside] (rxn33896)
Consumed in:
- Glycerol-3-phosphate + 3 18 Carbon Fatty Acid Chain <=> Phosphate + Lipid (rxn33897)